Transcriptome-Wide Mapping of Pea Seed Ageing Reveals a Pivotal Role for Genes Related to Oxidative Stress and Programmed Cell Death
Transcriptome-Wide Mapping of Pea Seed Ageing Reveals a Pivotal Role for Genes Related to Oxidative Stress and Programmed Cell Death. Hongying Chen, et al. PLoS One. 2013;8(10):e78471. PMC3812160, Figure 7

Differentially expressed PCD-related genes were mapped onto the model proposed by Kranner et al. (solid arrows). ROS formed during ageing (1) are scavenged by GSH leading to an increase in E GSSG/2GSH (2), which causes the apoptosis signal-regulating kinase (ASK 1) to be split from thioredoxin (Trx; TRX-H; 3). ASK1 activates a MAPK cascade (4) leading to changes in gene expression (5). ROS may also participate directly in signalling pathways to activate MAP kinase cascades (dotted arrow). Ca2+ is released from the ER (6), which induces release of cyt c from the mitochondrion (7). Cyt c activates caspases (8) and a downstream proteolytic cascade (9) which leads to the breakdown of structural and nuclear proteins and activation of nucleases which cleave DNA (10) as part of the execution phase of PCD leading to cell death (11). ROS cause protein oxidation, and the damaged and mis-folded (due to ER stress) proteins (P) are degraded by the ubiquitin-proteasome pathway (dashed arrows). The ubiquitin-proteasome has been linked with activation of the caspase proteolytic cascade and some proteasome subunits have caspase-like activity, which may offer an alternative route to PCD. The coloured blocks on the left-hand side indicate the ratio of expression of genes involved in the model at three different ageing time points (from left to right: 8, 12 and 15 days) to expression in non-aged seeds. Expression values corresponding to a log2 ratio ≥1.0 or ≤−1.0 are shaded in light magenta (up-regulation) or light green (down-regulation), and those which were changed by a log2 ratio of ≥1.5 or ≤−1.5 are shaded in dark magenta (up-regulation) or dark green (down-regulation). White blocks indicate no change in expression between aged and non-aged seed.

Possible Homo sapiens genes, matched automatically to the figure's text: PRX, UBC, LRSAM1
